T-box(Ala) regulon
Bacillus amyloliquefaciens FZB42, RegPrecise 3

Biological process: Amino acid metabolism
Effector: Ala-tRNA
Regulator family: RF00230
Regulog: T-box(Ala) - Bacillales
Regulator type: RNA regulatory element
Size: 1 genes in 1 operons
Method: comparative genomics reconstruction; positions are relative to the first gene's start codon

Regulated operons:
- alaS. Element: CGAATCTCGAGTGAC... at -289 (score 91.1). Genes: alaS (RBAM_024510): Alanyl-tRNA synthetase (EC 6.1.1.7).
